Mechanisms through which complement modulates T cell-mediated rejection
Complement and Transplantation: From New Mechanisms to Potential Biomarkers and Novel Treatment Strategies. Julian K. Horwitz, et al. Clin Lab Med. ;39(1):31-43. PMC6361534, F3

Cognate interactions between antigen presenting cells (APC) and T cells yield immune cell-derived complement production, which activates through the alternative pathway to yield C3a and C5a. The anaphylatoxins bind to their respective receptors (C3aR1 and C5aR1 respectively) on the interacting partners to induce APC maturation and effector T cell proliferation/expansion, survival, and differentiation. The same signals simultaneously inhibit the generation, stability, and function of regulatory T cells (Treg) in part by inhibiting Foxp3 expression. As C5aR2 binds C5a but lacks a GPCR signaling motif, C5aR2 expression on T cells limits the ability of free C5a to bind to C5aR1 and thus facilitates Treg induction by limiting C5a/C5aR1 ligations.

Candidate Homo sapiens genes, from OCR of the figure and alias matching: APC, C5AR1, C3AR1, C3, C5AR2, FOXP3
